mmu-miR-423-5p
Mus musculus, miRTarBase

Content: experimentally tested microRNA to target interactions; genes are those of the organism named

Weak evidence from HITS-CLIP, PMID 21258322 (1):
Zmat3
